a mannosylerythritol lipid B (cpd44890) in ModelSEED biochemistry

formula C14H20O12R2, charge 0; SMILES *C(=O)OC1[C@H](O)[C@@H](COC(C)=O)O[C@@H](OC[C@H](O)[C@H](O)CO)[C@H]1OC(*)=O

Synonyms: MEL-B

MetaCyc CPD-25641

Formed in:
- Acetyl-CoA + a mannosylerythritol lipid D <=> CoA + a mannosylerythritol lipid B (rxn57068)
Consumed in:
- Acetyl-CoA + a mannosylerythritol lipid B <=> CoA + a mannosylerythritol lipid A (rxn59868)